EC 4.2.1.11: phosphopyruvate hydratase (BRENDA) (part 3 of 7)
Reaction: 2-phospho-D-glycerate = phosphoenolpyruvate + H2O

Labbe, M.; Peroval, M.; Bourdieu, C.; Girard-Misguich, F.; Pery, P. Eimeria tenella enolase and pyruvate kinase: a likely role in glycolysis and in others functions (2006), Int. J. Parasitol., 36, 1443-1452.
Organisms: Eimeria tenella, Eimeria tenella PaPt36
Protein: ENO (Q967Y8) [Eimeria tenella, Eimeria tenella PaPt36]
Natural substrates and products: 2-phospho-D-glycerate <=> phosphoenolpyruvate + H2O [Eimeria tenella, Eimeria tenella PaPt36]
Specific activity: multifunctional role of enolase, participation in the parasitic invasion process and in the control of gene regulation [Eimeria tenella]
Localisation: cytoplasm (partly localized inside the nucleus of sporozoites and schizonts, partly secreted, apex of the first generation of merozoites, relocalization inside sporozoites observed) [Eimeria tenella]
Source tissue: schizont (isolated after infection of 2-week-old White Leghorn PA12 chickens for 68 h, protein but not cDNA detected in the sporozoite stage, expression enhanced during the first schizogony) [Eimeria tenella]
Molecular weight: 50000 Da (gel electrophoresis) [Eimeria tenella]
Cloning: identified from cDNA library, expression in Escherichia coli [Eimeria tenella]
Purification: recombinant protein, pET22/14-X vector, His-tag purification, SDS-PAGE [Eimeria tenella]
Names used: enolase [Eimeria tenella]

Imker, H.J.; Fedorov, A.A.; Fedorov, E.V.; Almo, S.C.; Gerlt, J.A. Mechanistic diversity in the RuBisCO superfamily: the enolase in the methionine salvage pathway in Geobacillus kaustophilus (2007), Biochemistry, 46, 4077-4089.
Organisms: Bacillus subtilis, Bacillus subtilis 168, Geobacillus kaustophilus
Protein: eno (P37869) [Bacillus subtilis, Bacillus subtilis 168]; eno (Q5KVE7) [Geobacillus kaustophilus]
Natural substrates and products: 2,3-diketo-5-methylthiopentane 1-phosphate -> 2-hydroxy-3-keto-5-methylthiopent-1-ene 1-phosphate (methionine salvage pathway) [Geobacillus kaustophilus, Bacillus subtilis, Bacillus subtilis 168]
Substrates and products: 2,3-diketo-5-methylthiopentane 1-phosphate -> 2-hydroxy-3-keto-5-methylthiopent-1-ene 1-phosphate (methionine salvage pathway, stereochemical course of the reaction catalyzed by enolase determined, C1 proton abstraction) [Geobacillus kaustophilus, Bacillus subtilis, Bacillus subtilis 168]; 2,3-diketohexane 1-phosphate -> ? (alternate substrate, C1 proton abstraction) [Geobacillus kaustophilus, Bacillus subtilis, Bacillus subtilis 168]
Metals and ions: Mg2+ (activity depends on) [Geobacillus kaustophilus]
Activators (+): HCO3- (Km about 50% increased in presence of sodium bicarbonate, crystallized enzyme structure complexed with HCO3- in its activated form) [Geobacillus kaustophilus]
Specific activity: spectrophotometric assay described, D-ribulose 1-phosphate and 5-methylthio-D-ribulose 1-phosphate in the presence of limiting 5-methylthio-D-ribulose 1-phosphate dehydratase analyzed, enzyme concentrations from 0.1 to 10 microM used [Geobacillus kaustophilus]; spectrophotometric assay described, generation of reaction products determined by NMR [Bacillus subtilis]
Variants: K147A (requires a 10fold greater concentration of protein for observation of enolization) [Geobacillus kaustophilus]; K173A (detectable activity of about 3% of that of wild-type enolase, retains ability to enolize the desthio substrate) [Geobacillus kaustophilus]; K98A (unable to catalyze the enolase reaction) [Geobacillus kaustophilus]; site-directed mutagenesis of active site residues, spectrophotometric activity assay performed with elevated concentrations of the mutant enzymes [Geobacillus kaustophilus]
Subunits: composed of a N-terminal alpha,beta domain and a C-terminal domain consisting of eight alpha,alpha barrels, polypeptides packed as tight dimers [Geobacillus kaustophilus]
pH optimum: 7.5 (assay at) [Geobacillus kaustophilus]
Crystal structure: hanging drop method, 17 A resolution, X-ray coordinates and structure factors determined, complexes with phosphate, with Mg2+, with Mg2+ and HCO3-, with Mg2+ and the alternate substrate 2,3-diketohexane 1-phosphate identified, activated enolase carboxylated on Lys173, conserved Lys98 in the N-terminal domain determined for C1 proton abstraction [Geobacillus kaustophilus]
Cloning: expressed in Escherichia coli BL21, pET17b expression vector [Geobacillus kaustophilus]; expressed in Escherichia coli, PCR-amplified genomic DNA from Bacillus subtilis strain 168 ligated into pET15b encoding an N-terminal six-His tag vector [Bacillus subtilis]
Purification: recombinant protein, gel filtration [Geobacillus kaustophilus, Bacillus subtilis]
Names used: enolase [Geobacillus kaustophilus, Bacillus subtilis]

Keller, A.; Peltzer, J.; Carpentier, G.; Horvath, I.; Olah, J.; Duchesnay, A.; Orosz, F.; Ovadi, J. Interactions of enolase isoforms with tubulin and microtubules during myogenesis (2007), Biochim. Biophys. Acta, 1770, 919-926.
Organisms: Mus musculus
Protein: Eno1 (P17182), Eno3 (P21550) (Eno1 (P17182): alpha,alpha-enolase; Eno3 (P21550): beta,beta-enolase)
Natural substrates and products: 2-phospho-D-glycerate -> phosphoenolpyruvate + H2O
Substrates and products: 2-phospho-D-glycerate -> phosphoenolpyruvate + H2O (interaction studies between alpha,alpha enolase and tubulin, co-localization studies with microtubules)
Inhibitors (-): 2-phosphoglycerate (presence of 0.8 mM 2-phosphoglycerate abolished the binding of beta,beta-enolase to tubulin, kinetics shown)
Specific activity: enzyme activity measured with the natural substrate 2-phospho-D-glycerate, conversion of reaction products determined by spectroscopy, kinetics of binding studies to tubulin by ELISA and surface plasmon resonance; enzyme activity tested, kinetics of binding studies to tubulin estimated by ELISA and surface plasmon resonance, association of beta,beta enolase to microtubules in differentiating myotubes but not in myoblasts
Localisation: cytosol (cytosolic fractions of myoblasts and myotubes, microtubule-association of alpha,alpha-enolase in undifferentiated myoblasts and in myotubes, also nuclear localization in myoblasts but not in myotubes determined, role of enolases in cytoskeletal dynamics during myoblast differentiation assumed); cytosol (nuclear localization in myoblasts not detected, direct interaction with microtubules and tubulin during myoblast differentiation identified, role in cytoskeletal dynamics during myoblast differentiation assumed)
Source tissue: skeletal muscle (alpha,beta heterodimer and beta,beta homodimer in striated muscle, interaction with tubulin during differentiation of muscle satellite cells but not in undifferentiated myoblasts, immobilized beta,beta-enolase interacts with tubulin in vitro); skeletal muscle (satellite cell differentiation, alpha,alpha-enolase highly expressed during early ontogenesis, concentration of alpha,alpha-enolase in skeletal muscle varies from 0.1 mM to 0.01 mM until differentiation, binding affinity to tubulin is about 0.2 microM, alpha,beta heteroassociation with tubulin in muscle under physiological conditions)
pH optimum: 7.5 (enzyme activity assay at)
Temperature optimum: 37 °C (enzyme activity assay at)
Purification: for localization studies, immunochemistry and confocal microscopy; gel filtration, for localization studies and tubulin-binding kinetics
Names used: enolase

Palop, A.; Rutherford, G.C.; Marquis, R.E. Inactivation of enzymes within spores of Bacillus megaterium ATCC 19213 by hydroperoxides (1998), Can. J. Microbiol., 44, 465-470.
Organisms: Priestia megaterium
Protein: strain ATCC 19213
Substrates and products: 2-phospho-D-glycerate -> phosphoenolpyruvate + H2O
Inhibitors (-): cumene hydroperoxide (1% residual activity after treatment with 17 mM cumene hydroperoxide at 50°C and pH 7 for 2 h); hydrogen peroxide (inhibitory at 0.25%, at pH 7); peracetic acid (1% residual activity after treatment with 4 mM peracetic acid at 25°C and pH 7 for 15 min); tert-butyl hydroperoxide (1% residual activity after treatment with 290 mM tert-butyl hydroperoxide at 50°C and pH 7 for 3 h)
Thermal stability: 80 °C (sensitive to moist heat at 80°C)
Names used: enolase

Quinones, W.; Pena, P.; Domingo-Sananes, M.; Caceres, A.; Michels, P.A.; Avilan, L.; Concepcion, J.L. Leishmania mexicana: molecular cloning and characterization of enolase (2007), Exp. Parasitol., 116, 241-251.
Organisms: Leishmania mexicana, Leishmania mexicana AZV
Protein: ENO (Q3HL75) [Leishmania mexicana, Leishmania mexicana AZV]
Natural substrates and products: 2-phospho-D-glycerate <=> phosphoenolpyruvate + H2O [Leishmania mexicana, Leishmania mexicana AZV]
Metals and ions: Mg2+ (activity depends on, optimal concentration for activity between 1 mM and 2 mM) [Leishmania mexicana]
Inhibitors (-): diphosphate (inhibits natural enolase and recombinant protein) [Leishmania mexicana]; Mg2+ (above 2 mM) [Leishmania mexicana]
Ki: 0.127 mM for diphosphate (recombinant protein, substrate 2-phospho-D-glycerate) [Leishmania mexicana]; 0.232 mM for diphosphate (natural enolase, substrate 2-phospho-D-glycerate) [Leishmania mexicana]; 0.238 mM for diphosphate (natural enolase, substrate phosphoenolpyruvate) [Leishmania mexicana]; 0.26 mM for diphosphate (recombinant protein, substrate 2-phospho-D-glycerate) [Leishmania mexicana]
KM: 0.05 mM for 2-phospho-D-glycerate (recombinant protein) [Leishmania mexicana]; 0.08 mM for 2-phospho-D-glycerate (natural enolase) [Leishmania mexicana]; 0.2 mM for phosphoenolpyruvate (recombinant protein) [Leishmania mexicana]; 0.21 mM for phosphoenolpyruvate (natural enolase) [Leishmania mexicana]
Specific activity: enolase activity measured spectrophotometrically by following the change in phosphoenolpyruvate concentration, substrate concentrations up to 0.3 mM for 2-phospho-D-glycerate and up to 2 mM for phosphoenolpyruvate [Leishmania mexicana]
Localisation: cytosol (enzyme activity only in cytosolic fraction, inactive form detected in the microsomal fraction, membrane-association and localization at the external face of the plasma membrane determined by digitonin treatment and immunofluorescence studies) [Leishmania mexicana]
Source tissue: promastigote [Leishmania mexicana]
Molecular weight: 50000 Da (SDS-PAGE) [Leishmania mexicana]
pH optimum: 7.5 (activity assay at) [Leishmania mexicana]
Temperature optimum: 25 °C (activity assay at) [Leishmania mexicana]
Cloning: isolated from a genomic library, over-expressed in Escherichia coli, expression vector pET28a [Leishmania mexicana]
Purification: recombinant protein and natural enolase [Leishmania mexicana]
Names used: enolase [Leishmania mexicana]

Marcilla, A.; Perez-Garcia, A.; Espert, A.; Bernal, D.; Munoz-Antoli, C.; Esteban, J.G.; Toledo, R. Echinostoma caproni: identification of enolase in excretory/secretory products, molecular cloning, and functional expression (2007), Exp. Parasitol., 117, 57-64.
Organisms: Echinostoma caproni
Protein: eno (A1J8J9)
Natural substrates and products: 2-phospho-D-glycerate -> phosphoenolpyruvate + H2O
Substrates and products: 2-phospho-D-glycerate -> phosphoenolpyruvate + H2O (studies on host-trematode relationships, properties of enolase as a host-interacting molecule analyzed)
Specific activity: binding studies of recombinant protein to human plasminogen confirms properties as host-interacting molecule
Localisation: cytosol
Source tissue: intestine (of infected hosts Mesocricetus auratus and Rattus norvegicus, excretory and secretory products after infection analyzed)
Molecular weight: 46000 Da (gel filtration, induced expression of the recombinant protein in Escherichia coli)
Cloning: expressed in Escherichia coli strains M15 and SG13009 using expression vector pQE30, protein of 431 amino acids identified, homologies to other trematode enolases estimated
Purification: recombinant protein
Names used: enolase

Pal-Bhowmick, I.; Krishnan, S.; Jarori, G.K. Differential susceptibility of Plasmodium falciparum versus yeast and mammalian enolases to dissociation into active monomers (2007), FEBS J., 274, 1932-1945.
Organisms: Plasmodium falciparum
Protein: ENO (Q27727)
Natural substrates and products: 2-phospho-D-glycerate <=> phosphoenolpyruvate + H2O
Substrates and products: 2-phospho-D-glycerate <=> phosphoenolpyruvate + H2O (kinetic and structural properties of monomeric and dimeric forms of recombinant enolase of Plasmodium falciparum compared)
Metals and ions: KBr (dimeric form 10-20% activated, monomeric form strongly inhibited); KCl (dimeric form 10-20% activated, monomeric form strongly inhibited); Mg2+ (protects enolases of yeast and of rabbit muscle but not of Plasmodium falciparum from dissociation in presence of imidazol)
Inhibitors (-): KBr (monomeric form); KCl (monomeric form); NaCl (inhibits dimeric and monomeric forms of the enzyme, inhibition stronger for the monomeric form)
KM: disruption of subunit-subunit interactions declines enzyme activity 3fold; 0.07 mM for phosphoenolpyruvate (acitivity for monomers); 0.28 mM for phosphoenolpyruvate (activity for dimeric form)
Specific activity: kinetic properties of monomeric and dimeric forms of recombinant enolase compared, enzyme activity measured spectrophotometrically by monitoring formation of 2-phospho-D-glycerate, dimeric structure not essential for catalysis, monomeric form indicates a 3fold lower activity
Variants: E414L (replacement of an interface glutamate residue with a leucine does not result into dimer dissociation)
Subunits: dissociation studies of homodimeric enolases into their active monomeric forms, analysis of intersubunit interactions and influence on catalytic and structural stability, properties of monomeric enolase determined
pH optimum: 5 (pH-induced dissociation of enolases, half-dissociation point)
pH range: 5-5.5 (pH-dependent dissociation reveals that protonation of groups at the intersubunit interface is responsible for dissociation)
Thermal stability: thermal stability different in monomeric and dimeric forms, the dimeric form is stable at 37°C and shows 20-25% inactivation at 50°C, the monomeric form is to 80% inactivated at 37°C after 2h and completely inactivated at 50°C
Cloning: expressed in Escherichia coli, His-tagged recombinant protein
Purification: gel-filtration
Names used: enolase

de A. S. Navarro, M.V.; Gomes Dias, S.M.; Mello, L.V.; da Silva Giotto, M.T.; Gavalda, S.; Blonski, C.; Garratt, R.C.; Rigden, D.J. Structural flexibility in Trypanosoma brucei enolase revealed by X-ray crystallography and molecular dynamics (2007), FEBS J., 274, 5077-5089.
Organisms: Trypanosoma brucei
Protein: Q9NDH8
Natural substrates and products: 2-phospho-D-glycerate <=> phosphoenolpyruvate + H2O
Substrates and products: 2-phospho-D-glycerate <=> phosphoenolpyruvate + H2O (structural analysis)
Metals and ions: Mg2+ (activity depends on)
Inhibitors (-): 2-fluoro-2-phosphonoacetohydroxamate (competitive inhibitor); phosphonoacetohydroxamate (retains open tunnel from catalytic site to protein surface, offers possibilities for drug development); SO42- (induces a complete closure of catalytic site loops)
Ki: 0.0014 mM for 2-fluoro-2-phosphonoacetohydroxamate (at pH 7.2, binds in the same way as phosphoenolpyruvate and phosphonoacetohydroxamate); 0.015 mM for phosphonoacetohydroxamate
Specific activity: activity assay of recombinant protein
pH optimum: 7.5 (activity assay at)
Temperature optimum: 25 °C (activity assay at)
Crystal structure: hanging drop method, six novel crystal structures with various ligation states and conformations identified, high structural diversity of loops near the catalytic site determined, novel metal-binding site within the catalytic site identified
Cloning: recombinant enolase, expressed in Escherichia coli BL21-DE3-pLysS strain harbouring the recombinant pET28a plasmid
Purification: recombinant protein
Application: drug development (structure and molecular dynamics applied to design irreversible species-specific inhibitors, parasite-specific lysine residue closely to catalytic site identified)
Names used: enolase

Zhao, S.; Choy, B.S.; Kornblatt, M.J. Effects of the G376E and G157D mutations on the stability of yeast enolase - a model for human muscle enolase deficiency (2007), FEBS J., 275, 97-106.
Organisms: Saccharomyces cerevisiae
Protein: ENO1 (P00924)
Natural substrates and products: 2-phospho-D-glycerate <=> phosphoenolpyruvate + H2O
Substrates and products: 2-phospho-D-glycerate <=> phosphoenolpyruvate + H2O (influence on exchange of amino acid residues on structure, dissociation and function of enolase analyzed)
Specific activity: enzyme activity monitored by following the conversion of phosphoenolpyruvate to 2-phospho-D-glycerate, specific activities of the variants, relative to wildtype enolase, are 0.1% for G157D and 0.01% for G376E
Variants: G157D (correctly folded, less stable than wild-type enolase, dissociation into subunit forms accelerated); G376E (correctly folded, less stable than wild-type enolase, dissociation into subunit forms accelerated); folding studies, dissociation experiments, determination of thermal and enzymatic stability
Subunits: subunit dissociation of wild-type and G157D enolases by incubation with NaClO4 at 15°C for 24 h, spectrometrically measured
pH optimum: 7.1 (activity assay at)
Thermal stability: thermal stability lower in mutant forms of enolase, wild-type enolase has Tm of 55.4°C, whereas G367E and G157D reveals a Tm of 51.2°C and 49.9°C, respectively, addition of 50 microM phosphonoacetohydroxamate increases thermal stabilization of wildtype and G157D enolases, but not of G367E
Cloning: inserted into pET-3a, expressed in Escherichia coli BL21-DE3, site-directed mutagenesis performed
Purification: recombinant proteins, SDS-PAGE
Names used: enolase

Lee, J.H.; Kang, H.K.; Moon, Y.H.; Cho, D.L.; Kim, D.; Choe, J.Y.; Honzatko, R.; Robyt, J.F. Cloning, expression and characterization of an extracellular enolase from Leuconostoc mesenteroides (2006), FEMS Microbiol. Lett., 259, 240-248.
Organisms: Leuconostoc mesenteroides, Leuconostoc mesenteroides B-512FMCM
Protein: enolA (Q1ET73) (constitutively secreting dextransucrase) [Leuconostoc mesenteroides, Leuconostoc mesenteroides B-512FMCM]
Natural substrates and products: 2-phospho-D-glycerate -> phosphoenolpyruvate + H2O [Leuconostoc mesenteroides, Leuconostoc mesenteroides B-512FMCM]
Inhibitors (-): F- (non-competitive inhibition without phosphate and in presence of 1 mM phosphate, competitive inhibition in presence of 20 mM phosphate) [Leuconostoc mesenteroides]; recombinant enolase inhibits activity of purified dextransucrase [Leuconostoc mesenteroides]
Ki: 4.6 mM for F- (in presence of 1 mM phosphate) [Leuconostoc mesenteroides]; 5.4 mM for F- (in absence of phosphate) [Leuconostoc mesenteroides]; 9.2 mM for F- (in presence of 20 mM phosphate) [Leuconostoc mesenteroides]
KM: 2.61 mM for 2-phospho-D-glycerate (at pH 6.8) [Leuconostoc mesenteroides]
Specific activity: activity of recombinant protein spectrophotometrically measured by conversion of 2-phospho-D-glycerate to phosphoenolpyruvate, substrate concentrations of 3 mM [Leuconostoc mesenteroides]
Source tissue: culture medium (strain B-512FMCM) [Leuconostoc mesenteroides]
Subunits: extracellular enolase predicted as octamer, with two of its subunits defining the asymmetric unit of the crystal [Leuconostoc mesenteroides]
Molecular weight: 47550 Da (deduced from sequence) [Leuconostoc mesenteroides]; 51400 Da (SDS-PAGE) [Leuconostoc mesenteroides]
pH optimum: 6.8 (optimum determined by activity assay) [Leuconostoc mesenteroides]
pH range: 6-8.3 (catalytic activity above and below pH 6.8 remains constant at 30% of maximal activity) [Leuconostoc mesenteroides]
Temperature optimum: 30 °C (activity assay at) [Leuconostoc mesenteroides]
Crystal structure: hanging drop method, from preparations of purified dextransucrase [Leuconostoc mesenteroides]
Cloning: expressed in Escherichia coli BL21(DE3)pLysS using the pRSETA expression vector, recombinant His-tagged protein [Leuconostoc mesenteroides]
Purification: extracellular enolase identified from isolates of extracellular dextransucrase from cultures of Leuconostoc mesenteroides, accumulation as small crystals [Leuconostoc mesenteroides]
Names used: enolase [Leuconostoc mesenteroides]

Entelis, N.; Brandina, I.; Kamenski, P.; Krasheninnikov, I.A.; Martin, R.P.; Tarassov, I. A glycolytic enzyme, enolase, is recruited as a cofactor of tRNA targeting toward mitochondria in Saccharomyces cerevisiae (2006), Genes Dev., 20, 1609-1620.
Organisms: Saccharomyces cerevisiae
Protein: W303
Natural substrates and products: 2-phospho-D-glycerate <=> phosphoenolpyruvate + H2O
Cofactors: specific affinity to tRNA imported into mitochondria, involved to direct mitochondrial tRNA import in vitro
Specific activity: additional and independent function beyond glycolytic enzyme function, involvement in mitochondrial tRNA targeting, depletion of enolase inhibits tRNA import in vivo, activity of enolase as an alternative molecular chaperone suggested
Localisation: mitochondrion (up to 7% of enolase activity associated with mitochondria, targeting towards the mitochondrial outer membrane, affinity to the mitochondrial surface more than 10fold higher for Eno2p than for Eno1p)
Variants: engineered enolase forms disrupted in catalytic activity retain features to direct mitochondrial import of tRNA
Molecular weight: 49000 Da (gel electrophoresis)
Cloning: over-expression in Escherichia coli strain BL21, expression vector pET3a, His-tagged recombinant protein
Purification: gel filtration, for in vitro import assays into mitochondria and three-hybrid analysis
Application: molecular biology (studies on mitochondrial import machinery of Saccharomyces cerevisiae)
Names used: enolase

Pal-Bhowmick, I.; Mehta, M.; Coppens, I.; Sharma, S.; Jarori, G.K. Protective properties and surface localization of Plasmodium falciparum enolase (2007), Infect. Immun., 75, 5500-5508.
Organisms: Plasmodium falciparum, Plasmodium yoeliie XL17, Plasmodium yoeliie XL17 17XL
Protein: ENO (Q8IJN7) [Plasmodium falciparum]
Natural substrates and products: 2-phospho-D-glycerate <=> phosphoenolpyruvate + H2O [Plasmodium falciparum, Plasmodium yoeliie XL17, Plasmodium yoeliie XL17 17XL]
Substrates and products: 2-phospho-D-glycerate <=> phosphoenolpyruvate + H2O (additional functions apart from glycolytic function of enolase tested) [Plasmodium falciparum]; 2-phospho-D-glycerate <=> phosphoenolpyruvate + H2O (additional functions apart from glycolytic function of enolase tested, vaccination studies in mice) [Plasmodium yoeliie XL17, Plasmodium yoeliie XL17 17XL]
Specific activity: recombinant enolase protein of Plasmodium falciparum can protect mice against malaria, assay described [Plasmodium falciparum]; the recombinant enolase of Plasmodium falciparum can protect mice infected with the lethal strain 17XL against malaria, assay described [Plasmodium yoeliie XL17]
Localisation: cytoplasm (surface-localization on merozoites determined by indirect immunofluorescence assay) [Plasmodium falciparum, Plasmodium yoeliie XL17]
Source tissue: blood serum (human serum samples collected from residents living in areas of Eastern India, where Plasmodium falciparum is endemic, 96% reactivity of the recombinant enolase r-Pfren determined) [Plasmodium falciparum]; blood serum (mice hosts, for SDS-PAGE and immunoblot analysis) [Plasmodium yoeliie XL17]
Cloning: expressed in Escherichia coli, expression vector pQE30, His-tagged fusion protein [Plasmodium falciparum, Plasmodium yoeliie XL17]
Purification: gel filtration [Plasmodium yoeliie XL17]; gel filtration, recombinant enolase of Plasmodium falciparum for vaccination studies in mice [Plasmodium falciparum]
Names used: enolase [Plasmodium falciparum, Plasmodium yoeliie XL17]

Carmieli, R.; Larsen, T.M.; Reed, G.H.; Zein, S.; Neese, F.; Goldfarb, D. The catalytic Mn2+ sites in the enolase-inhibitor complex: crystallography, single-crystal EPR, and DFT calculations (2007), J. Am. Chem. Soc., 129, 4240-4252.
Organisms: Saccharomyces cerevisiae
Protein: ENO1 (P00924)
Natural substrates and products: 2-phospho-D-glycerate <=> phosphoenolpyruvate + H2O
Substrates and products: 2-phospho-D-glycerate <=> phosphoenolpyruvate + H2O (in vitro studies on catalytic, divalent cation binding sites)
Metals and ions: Mg2+ (activity depends on); Mn2+ (catalytic binding sites analyzed in vitro); Zn2+ (catalytic binding sites analyzed in vitro)
Inhibitors (-): phosphonoacetohydroxamate (preference for formation of hybrid Zn2+/Mn2+ complexes with enolase, in vitro activity of the complexed enolase in presence of phosphonoacetohydroxamate investigated by crystallography and electron paramagnetic resonance spectroscopy)
Crystal structure: structure of enolase-Zn2+/Mn2+ complex formation with phosphonoacetohydroxamate solved to 1.54 A resolution by X-ray crystallography, replacement of native Mg2+ ions with Mn2+/Zn2+ introduces only minor atom displacements in the binding site, crystallographic data refined, simulations reveal a model of the enolase active site chosen for the study indicating sites MI and MII either occupied with Mn2+ at site MI and Zn2+ at site MII or vice versa, stereo view of the coordination of the two metal ions in the enolase-inhibitor-complex and of key active site residues presented, rotation patterns shown
Names used: enolase

Decker, B.L.; Wickner, W.T. Enolase activates homotypic vacuole fusion and protein transport to the vacuole in yeast (2006), J. Biol. Chem., 281, 14523-14528.
Organisms: Saccharomyces cerevisiae
Protein: ENO1 (P00924), ENO2 (P00925)
Natural substrates and products: 2-phospho-D-glycerate <=> phosphoenolpyruvate + H2O
Substrates and products: 2-phospho-D-glycerate <=> phosphoenolpyruvate + H2O (separated role of enolase besides function in glycolysis, stimulation of vacuole fusion and involvement in protein trafficking to vacuoles determined)
Specific activity: in vitro stimulation of vacuole fusion by recombinant enolase determined, no stimulation solely by addition of substrate or product of enolase, catalytic activity independent of role in vacuole fusion, enolase-deficient vacuoles lack in vitro stimulation, enolase deficiency prevents normal protein sorting to the vacuole
Localisation: cytosol (small portion of enolase bound to vacuoles, in vitro stimulation of vacuole fusion determined)
Variants: impaired catalytic activity of enolase retains in vitro stimulation of fusion of isolated vacuoles, partial inactivity of enolase diminishes vacuole fusion, enolase-deficient vacuoles lacks in vitro stimulation of vacuole fusion; impaired catalytic activity of enolase retains in vitro stimulation of vacuole fusion, partial inactivity of enolase diminishes vacuole fusion, enolase-deficient vacuoles lacks in vitro stimulation of vacuole fusion
Cloning: expressed in Escherichia coli, His-tagging and GST-tagging of recombinant enolase protein
Purification: gel filtration of recombinant protein
Application: molecular biology (influence of enolase on membrane fusion of vacuoles and protein trafficking analyzed)
Names used: enolase

Hakobyan, D.; Nazaryan, K. Investigation of interaction between enolase and phosphoglycerate mutase using molecular dynamics simulation (2006), J. Biomol. Struct. Dyn., 23, 625-633.
Organisms: Saccharomyces cerevisiae
Protein: ENO1 (P00924)
Natural substrates and products: 2-phospho-D-glycerate <=> phosphoenolpyruvate + H2O
Substrates and products: 2-phospho-D-glycerate <=> phosphoenolpyruvate + H2O (direct transfer mechanisms of substrates between enolase and phosphoglycerate mutase predicted by molecular dynamics simulation)
Cofactors: complex formation between active centers of enolase and phosphoglycerate mutase determined, interaction of enolase with C-terminal tail of phosphoglycerate mutase confirmed
Specific activity: binding affinity between enolase and phosphoglycerate mutase confirmed by interaction energies and conformation changes, 10 A resolution and three orientations positioning enolase towards to phosphoglycerate mutase tested in presence of 150 mM NaCl
Names used: enolase

Sharma, V.; Gupta, R.; Jhingran, A.; Singh, B.P.; Sridhara, S.; Gaur, S.N.; Arora, N. Cloning, recombinant expression and activity studies of a major allergen 'enolase' from the fungus Curvularia lunata (2006), J. Clin. Immunol., 26, 360-369.
Organisms: Curvularia lunata
Protein: Q96VP4
Natural substrates and products: 2-phospho-D-glycerate -> phosphoenolpyruvate + H2O
Metals and ions: Mg2+ (metal-binding)
Specific activity: biological activity shown, enzyme activity comparable to those of Candida
Source tissue: culture medium (4 d old)
Molecular weight: 48000 Da (SDS-PAGE)
Cloning: isolated from cDNA library, expressed in Escherichia coli BL21, expression vector pET22b, 60% sequence similarities to human non-neuronal alpha enolase, conserved residues determined
Purification: recombinant protein amounts are 10-15% of the total protein, purification from inclusion bodies yields 0.5 mg per liter, allergenic activity of the recombinant protein tested by ELIZA
Names used: enolase

Chandran, V.; Luisi, B.F. Recognition of enolase in the Escherichia coli RNA degradosome (2006), J. Mol. Biol., 358, 8-15.
Organisms: Escherichia coli
Protein: eno (P0A6P9)
Natural substrates and products: 2-phospho-D-glycerate <=> phosphoenolpyruvate + H2O
Cofactors: interaction with RNase E of the RNA degradasome, enolase recognition site for RNase E conserved in gamma-proteobacteria
Metals and ions: Mg2+ (coordinated in catalytic site of enolase)
Specific activity: additional and independent function beyond glycolytic enzyme function, association of enolase to the RNA degrasome, role in RNA metabolism predicted
Crystal structure: 1.6 A resolution, co-crystallization of enolase with a synthetic peptide corresponding to residues 833 to 850 from RNase E determined, asymmetric binding of a single molecule of RNase E to a conserved cleft at the interface of the enolase dimer
Names used: enolase

Rodriguez, E.; Romaris, F.; Lorenzo, S.; Moreno, J.; Bonay, P.; Ubeira, F.M.; Garate, T. A recombinant enolase from Anisakis simplex is differentially recognized in natural human and mouse experimental infections (2006), Med. Microbiol. Immunol., 195, 1-10.
Organisms: Anisakis simplex
Protein: eno (Q8MU59)
Natural substrates and products: 2-phospho-D-glycerate -> phosphoenolpyruvate + H2O
Specific activity: functional activity of recombinant protein shown, immunogenicity determined by ELISA and Western Blot using different sera, natural infection of humans by Anisakis simplex larvae lacks sufficient antigenic stimuli
Source tissue: larva (L3 state)
Cloning: cDNA inserted in PGEX-4T-3 expressed in Escherichia coli, glutathione S-transferase fusion protein, protein with 436 amino acid residues, 70-80% sequence similarity to enolases from other organisms, including helminth parasites
Purification: glutathione-Sepharose-4B chromatography
Names used: enolase

Kolberg, J.; Aase, A.; Bergmann, S.; Herstad, T.K.; Rodal, G.; Frank, R.; Rohde, M.; Hammerschmidt, S. Streptococcus pneumoniae enolase is important for plasminogen binding despite low abundance of enolase protein on the bacterial cell surface (2006), Microbiology, 152, 1307-1317.
Organisms: Streptococcus pneumoniae
Protein: eno (Q97QS2)
Natural substrates and products: 2-phospho-D-glycerate <=> phosphoenolpyruvate + H2O
Substrates and products: 2-phospho-D-glycerate <=> phosphoenolpyruvate + H2O (plasminogen-binding activity besides metabolic function)
Specific activity: purified recombinant enolase has plasminogen binding activity, analyzed by flow cytometry
Localisation: cytoplasm (low amounts of surface-exposed enolase, determined on viable pneumococci, monoclonal and polyconal antibodies used)
Source tissue: bacteroid
Subunits: epitope for plasminogen-binding localized in a surface-exposed loop in each of the monomers of the octameric enolase
Cloning: expressed in Escherichia coli host strain M15-pREP4, His-tagged protein
Purification: recombinant protein, for epitope mapping and identification of plasminogen-binding motifs
Names used: enolase